yrn-1 (WB:WBGene00006967)
GO-CAM causal activity model. Organism: Caenorhabditis elegans.

Other statements:
- yrn-1 (part of ribonucleoprotein complex) [direct assay: PMID 7489501]